Reserpine
Canis lupus familiaris, Comparative Toxicogenomics Database, MeSH D012110

Effects on cell and tissue processes:
- Reserpine inhibits the reaction [Aminophylline results in increased regulation of blood pressure], in Arteries (PMID 6108802)
- Reserpine inhibits the reaction [Aminophylline results in increased regulation of heart rate], in Heart (PMID 6108802)
- Reserpine results in increased regulation of heart rate, in Heart (PMID 13944594)
- Norepinephrine inhibits the reaction [Reserpine inhibits the reaction [Tyramine results in increased vasoconstriction]], in Splenic Artery (PMID 12823258)
- Reserpine inhibits the reaction [Tyramine results in increased vasoconstriction], in Splenic Artery (PMID 12823258)
- Reserpine inhibits the reaction [Norepinephrine results in increased vasodilation], in Hindlimb (PMID 4170148)
